Sialyl Lex tetra, Sx4
KEGG glycan G01071
Also called: (Gal)2 (GlcNAc)1 (LFuc)1 (Neu5Ac)1

Properties:
  Mass: 982.9
  Composition: (Gal)2 (GlcNAc)1 (LFuc)1 (Neu5Ac)1

Classification:
  Glycan epitopes [br08111.html]

Cross-references:
  CCSD
  :
  9443
  11212
  25667
  27449
  33092
  35911
  38318
  40424
  43188
  46372
  47478
  GlyTouCan:
  G96874XX
  JCGGDB:
  JCGG-STR030120
